# Ceramide phosphoethanolamine (d14:0)

SwissLipids class SLM:000399784.
Abbreviation: PE-Cer(d14:0)
Synonyms: N-acyltetradecasphinganine-1-phosphoethanolamine
Parent class: Ceramide phosphoethanolamine
Formula: C17H36N2O6PR
SMILES: CCCCCCCCCCC[C@@H](O)[C@H](COP([O-])(=O)OCC[NH3+])NC([*])=O
ChEBI: CHEBI:82910
Lipid structures in the class: 85